Reaction: N-acetyl-L-glutamate (MNXM1370620) + L-ornithine (MNXM741175) = L-glutamate (MNXM741173) + N(2)-acetyl-L-ornithine (MNXM817)
Mass and charge balanced.
Compounds:
- N-acetyl-L-glutamate (MNXM1370620; chebi:44337), C7H9NO5, charge -2, SMILES CC(=O)N[C@@H](CCC(=O)[O-])C(=O)[O-]
- L-ornithine (MNXM741175; chebi:46911), C5H13N2O2, charge 1, SMILES [NH3+]CCC[C@H]([NH3+])C(=O)[O-]
- L-glutamate (MNXM741173; chebi:29985), C5H8NO4, charge -1, SMILES [NH3+][C@@H](CCC(=O)[O-])C(=O)[O-]
- N(2)-acetyl-L-ornithine (MNXM817; chebi:57805), C7H14N2O3, charge 0, SMILES CC(=O)N[C@@H](CCC[NH3+])C(=O)[O-]

The same reaction in each source database:
- BiGG: L-Glutamate + N2-Acetyl-L-ornithine = Ornithine + N-Acetyl-L-glutamate
- BiGG: N-Acetyl-L-glutamate + Ornithine = N2-Acetyl-L-ornithine + L-Glutamate
- BiGG: N-Acetyl-L-glutamate + L Ornithine C5H13N2O2 = N2-Acetyl-L-ornithine + L-Glutamate
- KEGG: N-Acetylornithine + L-Glutamate <=> L-Ornithine + N-Acetyl-L-glutamate
- MetaCyc: N-acetyl-L-ornithine + L-glutamate => L-ornithine + N-acetyl-L-glutamate
- Rhea: N(2)-acetyl-L-ornithine + L-glutamate = N-acetyl-L-glutamate + L-ornithine
- SABIO-RK: L-Glutamate + N2-Acetyl-L-ornithine = L-Ornithine + N-Acetyl-L-glutamate
- ModelSEED: L-Glutamate + N-Acetylornithine = Ornithine + N-Acetyl-L-glutamate
- VMH: L-glutamate + N(2)-acetyl-L-ornithine => N-acetyl-L-glutamate(2-) + Ornithine

Names: Glutamate N-acetyltransferase; Ornithine transacetylase; Ornithine transacetylase irreversible mitochondrial; N2-acetyl-L-ornithine:L-glutamate N-acetyltransferase; N2-Acetyl-L-ornithine:L-glutamate N-acetyltransferase; 2-N-acetyl-L-ornithine:L-glutamate N-acetyltransferase; N-acetyl-L-glutamate synthetase; N-acetylglutamate synthase; N-acetylglutamate synthetase; R02282; acetylglutamate synthetase; acetylglutamate-acetylornithine transacetylase; acetylglutamic synthetase; acetylglutamic-acetylornithine transacetylase; acetylornithinase; acetylornithine glutamate acetyltransferase; alpha-N-acetyl-L-ornithine:L-glutamate N-acetyltransferase; glutamate N-acetyltransferase; glutamate N-acetyltransferase / amino-acid N-acetyltransferase; glutamate acetyltransferase; glutamate n-acetyltransferase; ornithine acetyltransferase; ornithine transacetylase; ornithine transacetylase, irreversible; GLUTAMATE-N-ACETYLTRANSFERASE-RXN.d
EC numbers: 2.3.1.35 (glutamate N-acetyltransferase)
Source identifiers: BiGG GACT_h, BiGG ORNTAC, BiGG ORNTAC_1, BiGG ORNTACim, KEGG R02282, MetaCyc GLUTAMATE-N-ACETYLTRANSFERASE-RXN, Rhea 15349, SABIO-RK 2247, ModelSEED rxn01636, ModelSEED rxn38121, VMH ORNTAC
MetaNetX MNXR102221
